Regulation of STEP phosphorylation
The Role of Striatal-Enriched Protein Tyrosine Phosphatase (STEP) in Cognition. Christopher James Fitzpatrick, et al. Front Neuroanat. 2011;5:47. PMC3149150, F2

Regulation of STEP phosphorylation. D1R stimulation phosphorylates and inactivates STEP through a cAMP/PKA pathway. Glutamatergic stimulation of NMDARs reverses this process by dephosphorylation and activation of STEP through a calcineurin/PP1 pathway. Active STEP dephosphorylates regulatory tyrosines within STEP substrates. STEP dephosphorylation of Fyn, Pyk2, ERK1/2, and p38 leads to their inactivation; however, STEP dephosphorylation of GluN2B and GluA2 subunits results in internalization of NMDARs and AMPARs, respectively, from synaptosomal surface membranes. Only NMDARs are shown in the figure for clarity.

Candidate Homo sapiens genes, from OCR of the figure and alias matching: NRG1, ERBB4, FYN
